Pathway figure: Co-expression network between DEGs and DELs in HCC
Paper: Profiling, clinicopathological correlation and functional validation of specific long non-coding RNAs for hepatocellular carcinoma. Jian Yao, et al. Mol Cancer. 2017;16:164. PMC5651594, F4

Caption: The co-expression network between DEGs and DELs in HCC. a The co-expression network of metabolic pathway containing 626 connections between 119 DELs and 55 DEGs with absolute r value larger than 0.8. The orange boxes represent DEGs, and the blue hexagons represent the DELs. The edges between DEGs and DELs indicate the potential correlation, of which the color and the thickness standing for different correlation coefficient were marked within the frame. b The co-expression network of cell cycle pathway containing 52 connections between 28 DELs and 12 DEGs. c The co-expression network of chemical carcinogenesis pathway containing 113 connections between 59 DELs and 11 DEGs. d The co-expression network of complementary and coagulation cascades pathway containing 179 connections between 58 DELs and 10 DEGs
